Nanotubes, Carbon (part 7 of 7)
Mus musculus, Comparative Toxicogenomics Database, MeSH D037742

- Nanotubes, Carbon results in decreased vasodilation, in Lung (PMID 29788500)
